YNCD0004W (SGD:S000006510)
Organism: Saccharomyces cerevisiae S288C
Type: Gene Ontology causal activity model

Annotated activities:
- YNCD0004W acts in translational elongation [PMID 9023104]
- YNCD0004W has triplet codon-amino acid adaptor activity [PMID 9023104]
Other statements:
- YNCD0004W (located in cytosol) [PMID 9023104]